A biochemical reaction

Equation:
UDP-glucose + 7-Deoxyloganetate <=> UDP + 7-Deoxyloganate

Compounds:
UDP (C00015, C9H14N2O12P2)
UDP-glucose (C00029, C15H24N2O17P2)
7-Deoxyloganate (C11636, C16H24O9)
7-Deoxyloganetate (C20789, C10H14O4)

Substrate-product pairs:
UDP / UDP-glucose (RC00005)
7-Deoxyloganate / 7-Deoxyloganetate (RC00049)

Pathways:
Monoterpenoid biosynthesis (map00902)
Biosynthesis of secondary metabolites (map01110)

This reaction is UDP-alpha-D-glucose:7-deoxyloganetate O-D-glucosyltransferase.
KEGG reaction R10834

Enzymes:
7-deoxyloganetic acid glucosyltransferase (EC 2.4.1.323)

Orthologs:
7-deoxyloganetic acid glucosyltransferase (UGT8, UGT709C2, K21373)

Cross-references:
RHEA: 39898
